# phosphoenolpyruvate phosphomutase / 2-hydroxyethylphosphonate cytidylyltransferase
KEGG ortholog K23999
Symbol: fom1
EC: 5.4.2.9, 2.7.7.104

Reactions catalysed
* Phosphoenolpyruvate <=> 3-Phosphonopyruvate (R00661)
* 2-Hydroxyethylphosphonate + CTP <=> Cytidine 5'-{[hydroxy(2-hydroxyethyl)phosphonoyl]phosphate} + Diphosphate (R12498)

Pathways
* Phosphonate and phosphinate metabolism (map00440)
* Biosynthesis of various antibiotics (map00998)
* Metabolic pathways (map01100)
* Biosynthesis of secondary metabolites (map01110)

Modules
* Fosfomycin biosynthesis, phosphoenolpyruvate => fosfomycin (M00903)

Functional classification
* Enzymes > 2. Transferases > 2.7  Transferring phosphorus-containing groups > 2.7.7  Nucleotidyltransferases > 2.7.7.104  2-hydroxyethylphosphonate cytidylyltransferase
* Enzymes > 5. Isomerases > 5.4  Intramolecular transferases > 5.4.2  Phosphotransferases (phosphomutases) > 5.4.2.9  phosphoenolpyruvate mutase

Cross-references
* COG: COG2513 COG0615
* GO: 0050188

References
* Cho SH et al. Fosfomycin Biosynthesis via Transient Cytidylylation of 2-Hydroxyethylphosphonate by the Bifunctional Fom1 Enzyme. ACS Chem Biol 12:2209-2215 (2017) doi:10.1021/acschembio.7b00419
